Pathway: urea cycle
Organism: Bacillus caldovelox

Class: Nitrogen metabolism

Sub-pathway: L-ornithine and urea from L-arginine
Step 1 of 1: Arginase, gene rocF, UniProt P53608, EC 3.5.3.1
  L-arginine + H2O = urea + L-ornithine [RHEA:20569] PMID:25447142
  Cofactors: Mn(2+)
  Regulation: Allosterically activated by L-arginine.
  Function: Catalyzes the hydrolysis of L-arginine into urea and L-ornithine.
  Evidence for the pathway: experimental (PMID:25447142)
